A compound

[Properties]
- Formula: C4H10O2
- Exact mass: 90.0681
- Mol weight: 90.12

The compound described above: 1,3-Butanediol
KEGG compound C20335
Also called: 1,3-Butylene glycol

[Comment]
- Same as: D10695

[Cross-references]
- CAS: 107-88-0
- PubChem: 163312073
